Pathway: AMP biosynthesis via de novo pathway
Organism: Psychrobacter arcticus (strain DSM 17307 / VKM B-2377 / 273-4)

Class: Purine metabolism

Sub-pathway: AMP from IMP
Step 1 of 2: Adenylosuccinate synthetase, gene purA (Psyc_0677), UniProt Q4FTX2, EC 6.3.4.4
  IMP + L-aspartate + GTP = N(6)-(1,2-dicarboxyethyl)-AMP + GDP + phosphate + 2 H(+) [RHEA:15753]
  Cofactors: Mg(2+)
  Location: Cytoplasm
  Function: Plays an important role in the de novo pathway of purine nucleotide biosynthesis. Catalyzes the first committed step in the biosynthesis of AMP from IMP.
  Evidence for the pathway: by sequence model
